A KEGG ortholog group

## Functional classification
KEGG Orthology (KO) > Brite Hierarchies > Protein families: signaling and cellular processes > Domain-containing proteins not elsewhere classified
Domain-containing proteins not elsewhere classified > EF-hand domain-containing proteins > S100 proteins

This ortholog is protein S100-Z.
KEGG ortholog K23772
Symbol: S100Z

## Genes in model organisms
Homo sapiens (human): S100Z
Mus musculus (house mouse): S100z
Rattus norvegicus (rat): S100z
Danio rerio (zebrafish): s100z

## Cross-references
TC: 8.A.81.1

## References
Gribenko AV et al. Molecular characterization and tissue distribution of a novel member of the S100 family of EF-hand proteins. Biochemistry 40:15538-48 (2001) PMID:11747429
